MNXR161379: Phospholipid: diacylglycerol acyltransferase (16:1(9Z)/16:1(9Z)/16:1(9Z))

Reaction: 1-18:2(9Z,12Z)-2-lysophosphatidylcholine (MNXM1091653) + Triacylglycerol (16:1(9Z)/16:1(9Z)/16:1(9Z)) (MNXM1094195) = Phosphatidylcholine(18:2(9Z,12Z)/16:1(9Z)) (MNXM1093780) + 1,2-Diacyl-sn-glycerol (dihexadec-9-enoyl, n-C16:1) (MNXM3774)
Not balanced or not checked.
Compounds:
- 1-18:2(9Z,12Z)-2-lysophosphatidylcholine (MNXM1091653; biggM:1agpc182)
- Triacylglycerol (16:1(9Z)/16:1(9Z)/16:1(9Z)) (MNXM1094195; biggM:tag1619Z1619Z1619Z)
- Phosphatidylcholine(18:2(9Z,12Z)/16:1(9Z)) (MNXM1093780; biggM:pc182n61619Z)
- 1,2-Diacyl-sn-glycerol (dihexadec-9-enoyl, n-C16:1) (MNXM3774; biggM:12dgr161), C35H64O5, charge 0, SMILES CCCCCCC=CCCCCCCCC(=O)OCC(CO)OC(=O)CCCCCCCC=CCCCCCC

The same reaction in each source database:
- BiGG PLDAGAT_HDE_HDE_HDE_PC_8_c (Phospholipid: diacylglycerol acyltransferase (16:1(9Z)/16:1(9Z)/16:1(9Z))): 1-18:2(9Z,12Z)-2-lysophosphatidylcholine + Triacylglycerol (16:1(9Z)/16:1(9Z)/16:1(9Z)) = 1,2-Diacyl-sn-glycerol (dihexadec-9-enoyl, n-C16:1) + Phosphatidylcholine(18:2(9Z,12Z)/16:1(9Z))
